Curated chemical-gene interactions, Comparative Toxicogenomics Database
Organism: Salmo salar

Effects on cell and tissue processes:
- [[chlorpyrifos-methyl co-treated with pirimiphos methyl co-treated with nonylphenol] affects diacylglycerol metabolic process] which results in decreased abundance of the compound, in Hepatocytes, Cells, Cultured (PMID 32373476)
- [nonylphenol affects diacylglycerol metabolic process] which results in decreased abundance of the compound, in Hepatocytes, Cells, Cultured (PMID 32373476)

Compound: Diglycerides (MeSH D004075)
